ferric oxide
Rattus norvegicus, Comparative Toxicogenomics Database, MeSH C000499

Ferric oxide analog results in increased expression of mRNA:
- Abcg1, Acan, Ahrr, Cyp1a1, Akr1b15, Akr1c8, Alas1, Angpt1, Aox1, Bmp2, C1s, Ca5b, Ccl2, Ccl20, Ccl5, Ccl7, Cdhr1, Col6a3, Crabp2, Cxcl1, Cxcl10, Cyp1b1, Dock3, Esm1, Filip1, Fosb, Fosl1, Gbp2, Gpnmb, Gsta1, Gstp1, Hmox1, Hsd11b1, Ifi27l2a, Il1rl2, Klhl31, Lama3, Lgals3, Loxl4, Mgst1, Mmp9, Mnda, Mt2, Nfatc2, Nqo1, Nsg1, Osgin1, Pamr1, Pappa, Pla2g7, Ppm1e, Ptgr1, Ptgs1, Rgs16, Scara5, Sema3a, Slc30a3, Slco2a1, Spock2, Spta1, Srxn1, Stmn2, Synpo2, Tgfa, Tlr5, Uchl1 (PMID 38615722)

Ferric oxide analog results in decreased expression of mRNA:
- Agtr2, Aldh1a2, Angptl2, B3galt2, Cdh1, Cntn3, Col3a1, Col8a1, H4c8, Lypd6, Megf6, N4bp3, Pcsk5, Pde2a, Plppr4, RN7SK, Sema3d, Slc7a5, Tfrc, Thbs2, Tox3, Zfp951 (PMID 38615722)

Ferric oxide analog results in increased phosphorylation of protein:
- Bax, Bcl2, Gadd45a, Jun, Tp53 (PMID 22995439)

Ferric oxide analog results in increased expression of protein:
- Cdkn1a (PMID 22995439)

Ferric oxide results in increased expression of mRNA:
- Tf (PMID 16428268)

Interactions in context:
- [ferric oxide analog co-treated with Acrolein] results in increased phosphorylation of AKT1 protein (PMID 24847785)
- [ferric oxide analog co-treated with Acrolein] results in decreased expression of CDKN1B protein (PMID 24847785)
- ferric oxide promotes the reaction [Benzo(a)pyrene results in increased expression of and results in increased activity of CYP1A1 protein] (PMID 15211619)
- ferric oxide promotes the reaction [Benzo(a)pyrene results in increased expression of CYP1A1 mRNA] (PMID 15211619)
- [ferric oxide analog co-treated with Acrolein] results in decreased expression of LAMP1 protein (PMID 24847785)
- [ferric oxide analog co-treated with Acrolein] results in increased phosphorylation of MAPK1 protein (PMID 24847785)
- [ferric oxide analog co-treated with Acrolein] results in increased phosphorylation of MAPK3 protein (PMID 24847785)
- [ferric oxide analog co-treated with Acrolein] results in increased expression of RIPK1 protein (PMID 24847785)
- [ferric oxide analog co-treated with Acrolein] results in increased expression of RIPK3 protein (PMID 24847785)
- [ferric oxide analog co-treated with Acrolein] results in increased expression of TP53 protein (PMID 24847785)

Effects on cell and tissue processes:
- ferric oxide analog results in increased apoptotic process, in PC12 Cells (PMID 22995439)
- Deferoxamine inhibits the reaction [ferric oxide analog promotes the reaction [Acrolein results in decreased cell population proliferation]], in Myocytes, Cardiac, Cell Line (PMID 24847785)
- diphenyleneiodonium inhibits the reaction [ferric oxide analog promotes the reaction [Acrolein results in decreased cell population proliferation]], in Myocytes, Cardiac, Cell Line (PMID 24847785)
- ferric oxide analog promotes the reaction [Acrolein results in decreased cell population proliferation], in Myocytes, Cardiac, Cell Line (PMID 24847785)
- necrostatin-1 inhibits the reaction [ferric oxide analog promotes the reaction [Acrolein results in decreased cell population proliferation]], in Myocytes, Cardiac, Cell Line (PMID 24847785)
- pyrazolanthrone inhibits the reaction [ferric oxide analog promotes the reaction [Acrolein results in decreased cell population proliferation]], in Myocytes, Cardiac, Cell Line (PMID 24847785)
- U 0126 inhibits the reaction [ferric oxide analog promotes the reaction [Acrolein results in decreased cell population proliferation]], in Myocytes, Cardiac, Cell Line (PMID 24847785)
- ferric oxide analog affects cellular detoxification, in Brain, Endothelial Cells, Cells, Cultured (PMID 38615722)
- ferric oxide analog results in increased cellular response to iron(III) ion, in PC12 Cells (PMID 22995439)
- [Plant Preparations co-treated with Minerals co-treated with ferric oxide co-treated with Zinc Oxide] inhibits the reaction [Streptozocin affects creatinine metabolic process], in Urine (PMID 22116744)
- [ferric oxide analog co-treated with Acrolein] results in decreased glutathione biosynthetic process, in Myocytes, Cardiac, Cell Line (PMID 24847785)
- [Plant Preparations co-treated with Minerals co-treated with ferric oxide co-treated with Zinc Oxide] inhibits the reaction [Streptozocin results in increased glutathione biosynthetic process], in Kidney (PMID 22116744)
- [ferric oxide analog co-treated with Acrolein] results in decreased glutathione peroxidase activity, in Myocytes, Cardiac, Cell Line (PMID 24847785)
- ferric oxide analog affects the reaction [Acrolein results in increased hydrogen peroxide biosynthetic process], in Myocytes, Cardiac, Cell Line (PMID 24847785)
- [Plant Preparations co-treated with Minerals co-treated with ferric oxide co-treated with Zinc Oxide] inhibits the reaction [Streptozocin results in increased lipid catabolic process], in Kidney (PMID 22116744)
- ferric oxide analog affects mitotic G2/M transition checkpoint, in PC12 Cells (PMID 22995439)
- ferric oxide analog results in increased negative regulation of mitotic cell cycle, in PC12 Cells (PMID 22995439)
- ferric oxide analog promotes the reaction [Acrolein results in increased protein oxidation], in Myocytes, Cardiac, Cell Line (PMID 24847785)
- ferric oxide analog results in increased reactive oxygen species metabolic process, in PC12 Cells (PMID 22995439)
- [Plant Preparations co-treated with Minerals co-treated with ferric oxide co-treated with Zinc Oxide] inhibits the reaction [Streptozocin affects regulation of glomerular filtration], in Kidney (PMID 22116744)
- ferric oxide analog affects regulation of inflammatory response, in Brain, Endothelial Cells, Cells, Cultured (PMID 38615722)
- [ferric oxide analog co-treated with Acrolein] affects regulation of mitochondrial membrane potential, in Myocytes, Cardiac, Cell Line (PMID 24847785)
- ferric oxide analog affects response to oxidative stress, in Brain, Endothelial Cells, Cells, Cultured (PMID 38615722)
- ferric oxide analog promotes the reaction [Acrolein results in increased superoxide anion generation], in Myocytes, Cardiac, Cell Line (PMID 24847785)
- [ferric oxide analog co-treated with Acrolein] results in decreased superoxide dismutase activity, in Myocytes, Cardiac, Cell Line (PMID 24847785)
- [Plant Preparations co-treated with Minerals co-treated with ferric oxide co-treated with Zinc Oxide] inhibits the reaction [Streptozocin results in increased superoxide dismutase activity], in Kidney (PMID 22116744)
